OR11H12 (olfactory receptor, family 11, subfamily H, member 12)
Signalling relations curated in SPIKE. Organism: Homo sapiens.

- Member of: Olfactory receptors-F11 (family)